Relations of Homo sapiens ST6GALNAC5 in Recon X, through Pathway Commons
Pathway Commons derived these pairs by rule from the database's reactions. Any PMIDs belong to those reactions, and may not test the pair.

ST6GALNAC5 catalyses a step that follows the step catalysed by SLC35A1 [PMID 9010752, 9644260, 10536037, 10601645, 10742600, 11062056 and 4 more]; ST3GAL2 [PMID 9266697].
ST6GALNAC5 catalyses a step that precedes the step catalysed by CHPT1 [PMID 10191259, 12221122]; SLC35A1 [PMID 9010752, 9644260, 10536037, 10601645, 10742600, 11062056 and 4 more]; ST6GALNAC2; ST8SIA5 [PMID 9199191].
ST6GALNAC5 controls consumption of CMP-N-acetyl-beta-neuraminate(2-) [PMID 10536037, 10601645, 10742600, 11062056, 12668675, 17123352]; alpha-Neu5Ac-(2->3)-beta-D-Gal-(1->3)-beta-D-GalNAc-(1->4)-beta-D-Gal-(1->4)-beta-D-Glc-(1<->1')-Cer.
ST6GALNAC5 controls production of alpha-N-acetylneuraminosyl-(2->3)-beta-D-galactosyl-(1->3)-N-acetyl-beta-D-galactosaminyl-(1->4)-[alpha-N-acetylneuraminosyl-(2->3)]-beta-D-galactosyl-(1->4)-beta-D-glucosyl-(1<->1')-N-acylsphingosine(2-); cytidine 5'-monophosphate(2-) [PMID 10536037, 10601645, 10742600, 11062056, 12668675, 17123352].